Organism: Photorhabdus laumondii subsp. laumondii (strain DSM 15139 / CIP 105565 / TT01) (Photorhabdus luminescens subsp. laumondii)

Member: Bifunctional polymyxin resistance protein ArnA, gene arnA (plu2658), UniProt Q7N3Q7, EC 2.1.2.13, 1.1.1.305
  UDP-alpha-D-glucuronate + NAD(+) = UDP-beta-L-threo-pentopyranos-4-ulose + CO2 + NADH [RHEA:24702]
  UDP-4-amino-4-deoxy-beta-L-arabinose + (6R)-10-formyltetrahydrofolate = UDP-4-deoxy-4-formamido-beta-L-arabinose + (6S)-5,6,7,8-tetrahydrofolate + H(+) [RHEA:24706]
  Function: Bifunctional enzyme that catalyzes the oxidative decarboxylation of UDP-glucuronic acid (UDP-GlcUA) to UDP-4-keto-arabinose (UDP-Ara4O) and the addition of a formyl group to UDP-4-amino-4-deoxy-L-arabinose (UDP-L-Ara4N) to form UDP-L-4-formamido-arabinose (UDP-L-Ara4FN). The modified arabinose is attached to lipid A and is required for resistance to polymyxin and cationic antimicrobial peptides.
  Evidence for the pathway: by sequence model
Member: UDP-4-amino-4-deoxy-L-arabinose--oxoglutarate aminotransferase, gene arnB (plu2660), UniProt Q7N3Q5, EC 2.6.1.87
  UDP-4-amino-4-deoxy-beta-L-arabinose + 2-oxoglutarate = UDP-beta-L-threo-pentopyranos-4-ulose + L-glutamate [RHEA:24710]
  Cofactors: pyridoxal 5'-phosphate
  Function: Catalyzes the conversion of UDP-4-keto-arabinose (UDP-Ara4O) to UDP-4-amino-4-deoxy-L-arabinose (UDP-L-Ara4N). The modified arabinose is attached to lipid A and is required for resistance to polymyxin and cationic antimicrobial peptides.
  Evidence for the pathway: by sequence model
Member: Undecaprenyl-phosphate 4-deoxy-4-formamido-L-arabinose transferase, gene arnC (plu2659), UniProt Q7N3Q6, EC 2.4.2.53
  UDP-4-deoxy-4-formamido-beta-L-arabinose + di-trans,octa-cis-undecaprenyl phosphate = 4-deoxy-4-formamido-alpha-L-arabinopyranosyl di-trans,octa-cis-undecaprenyl phosphate + UDP [RHEA:27722]
  Location: Cell inner membrane; Multi-pass membrane protein
  Function: Catalyzes the transfer of 4-deoxy-4-formamido-L-arabinose from UDP to undecaprenyl phosphate. The modified arabinose is attached to lipid A and is required for resistance to polymyxin and cationic antimicrobial peptides (By similarity). Essential for virulence in insects.
  Evidence for the pathway: by sequence model
Member: Probable 4-deoxy-4-formamido-L-arabinose-phosphoundecaprenol deformylase ArnD, gene arnD (plu2657), UniProt Q7N3Q8, EC 3.5.1.n3
  4-deoxy-4-formamido-alpha-L-arabinopyranosyl di-trans,octa-cis-undecaprenyl phosphate + H2O = 4-amino-4-deoxy-alpha-L-arabinopyranosyl di-trans,octa-cis-undecaprenyl phosphate + formate [RHEA:27734]
  Evidence for the pathway: by sequence model
Member: Probable 4-amino-4-deoxy-L-arabinose-phosphoundecaprenol flippase subunit ArnE, gene arnE (plu2655), UniProt Q7N3R0
  Location: Cell inner membrane; Multi-pass membrane protein
  Function: Translocates 4-amino-4-deoxy-L-arabinose-phosphoundecaprenol (alpha-L-Ara4N-phosphoundecaprenol) from the cytoplasmic to the periplasmic side of the inner membrane.
  Evidence for the pathway: by sequence model
Member: Probable 4-amino-4-deoxy-L-arabinose-phosphoundecaprenol flippase subunit ArnF, gene arnF (plu2654), UniProt Q7N3R1
  Location: Cell inner membrane; Multi-pass membrane protein
  Function: Translocates 4-amino-4-deoxy-L-arabinose-phosphoundecaprenol (alpha-L-Ara4N-phosphoundecaprenol) from the cytoplasmic to the periplasmic side of the inner membrane.
  Evidence for the pathway: by sequence model
Member: 2-dehydro-3-deoxyphosphooctonate aldolase, gene kdsA (plu2073), UniProt Q7N583, EC 2.5.1.55
  D-arabinose 5-phosphate + phosphoenolpyruvate + H2O = 3-deoxy-alpha-D-manno-2-octulosonate-8-phosphate + phosphate [RHEA:14053]
  Location: Cytoplasm
  Evidence for the pathway: by sequence model
Member: 3-deoxy-manno-octulosonate cytidylyltransferase, gene kdsB (plu1634), UniProt Q7N6C2, EC 2.7.7.38
  3-deoxy-alpha-D-manno-oct-2-ulosonate + CTP = CMP-3-deoxy-beta-D-manno-octulosonate + diphosphate [RHEA:23448]
  Location: Cytoplasm
  Evidence for the pathway: by sequence model

Pathway: lipopolysaccharide biosynthesis (bacterial outer membrane biogenesis) in Photorhabdus laumondii subsp. laumondii (strain DSM 15139 / CIP 105565 / TT01) (Photorhabdus luminescens subsp. laumondii).
